Text mining of the figure suggests these Homo sapiens genes: SLC1A2, KCNJ10, BDNF, BDNF-AS, KRAS, HRAS, NRAS, CREB1, CREB3, CREB5, CREB3L1, CREB3L2, CREB3L3, CREB3L4, CREM, ATF1, ATF2, EPHB2, MAPK1, MAPK3

Caption: Diagrams illustrating the pathophysiological changes in Kir4.1 channel functions. (A) Synapses under normal conditions. (B) Synapses in disease conditions. The functions of astrocytic Kir4.1 channels are inhibited, under pathophysiological conditions, by gene mutations, expressional suppression, or pharmacological treatments. Inhibition of Kir4.1 channels results in an elevation of extracellular K+ levels in synapses. Since Kir4.1 channels play a role in maintaining the resting membrane potential of astrocytes, Kir4.1 channel blockade causes a depolarization (excitation) of astrocytes, which in turn inhibits astrocytic glutamate uptake via EAAT2. Elevated levels of extracellular K+ and glutamate cause a hyperexcitation of neurons. Astrocyte excitation also promotes an increase in the expression of BDNF by activating the Res/ERK/CREB pathway, which may consequently contribute to epileptogenesis via enhancing neural connectivity, synaptic plasticity, and neurogenesis.
Paper: Emerging Roles of Astrocyte Kir4.1 Channels in the Pathogenesis and Treatment of Brain Diseases. Yukihiro Ohno, et al. Int J Mol Sci. 2021 Oct;22(19):10236. PMC8508600, F2
Pathway figure: Emerging Roles of Astrocyte Kir4.1 Channels in the Pathogenesis and Treatment of Brain Diseases
